EC 1.1.1.17: mannitol-1-phosphate 5-dehydrogenase (BRENDA) (part 2 of 2)
Reaction: D-mannitol 1-phosphate + NAD+ = D-fructose 6-phosphate + NADH + H+

Krahulec, S.; Armao, G.C.; Bubner, P.; Klimacek, M.; Nidetzky, B. Polyol-specific long-chain dehydrogenases/reductases of mannitol metabolism in Aspergillus fumigatus: biochemical characterization and pH studies of mannitol 2-dehydrogenase and mannitol-1-phosphate 5-dehydrogenase (2009), Chem. Biol. Interact., 178, 274-282.
Organisms: Aspergillus fumigatus
Substrates and products: D-fructose 6-phosphate + NADH + H+ <=> D-mannitol 1-phosphate + NAD+; D-mannitol 1-phosphate + NAD+ <=> D-fructose 6-phosphate + NADH + H+; important role for Lys213 in the catalytic mechanism of M1PDH
Cofactors: NAD+; NADH
kcat: 0.0019 s-1 for D-mannitol 1-phosphate (purified mutant K213A)
Variants: K213A (residual activity)
pH range: 6-10 (for the oxidative and reductive direction of the reactions under conditions where substrate is limiting (kcat/K) or saturating (kcat))
Cloning: heterologous expression in Escherichia coli JM109
Purification: wild-type and mutant
Names used: M1PDH

Wang, Z.L.; Ying, S.H.; Feng, M.G. Gene cloning and catalysis features of a new mannitol-1-phosphate dehydrogenase (BbMPD) from Beauveria bassiana (2010), Carbohydr. Res., 345, 50-54.
Organisms: Beauveria bassiana
Protein: MPD (C7FDI4)
Natural substrates and products: D-mannitol 1-phosphate + NAD+ <=> D-fructose 6-phosphate + NADH + H+
Cofactors: NAD+; NADH
Inhibitors (-): Ca2+ (35.9% inhibition at 10 mM of the reverse reaction); Cu2+ (32.8% inhibition at 2 mM of the reverse reaction); DTT (46.0% inhibition at 10 mM of the reverse reaction); Li+ (24.4% inhibition at 50 mM of the reverse reaction); Mg2+ (31.2% inhibition at 10 mM of the reverse reaction); Mn2+ (31.3% inhibition at 50 mM of the reverse reaction); no or poor inhibition of the reverse reaction by EDTA and 2-mercaptoethanol; SDS (80.1% inhibition at 1 mM of the reverse reaction); Zn2+ (44.7% inhibition at 2 mM of the reverse reaction)
kcat/KM: 1310 mM-1 s-1 for D-fructose 6-phosphate (pH 7.0, 37°C)
Specific activity: 673.7 µmol/min/mg (pH 7.0, 37°C, purified enzyme)
Function: physiological function (crucial role of BbMPD in the mannitol biosynthesis of Beauveria bassiana)
Expression: up-regulated (induction of the enzyme in cell culture by isopropyl 1-thio-beta-D-galactopyranoside)
pH optimum: 7
pH range: 3-10 (activity range, profile, overview)
Temperature optimum: 37 °C
Temperature range: 15-45 °C (activity range, profile, overview)
Storage: 4°C, purified native enzyme, the enzyme retains high activity during storage for two weeks
Cloning: gene BbMPD, DNA and amino acid sequence determination and analysis, phylogenetic tree
Purification: native enzyme
Names used: BbMPD; long-chain mannitol-1-phosphate dehydrogenase; mannitol-1-phosphate dehydrogenase; MPD; NAD+-dependent mannitol-1-phosphate dehydrogenase

Aguilar-Osorio, G.; Vankuyk, P.A.; Seiboth, B.; Blom, D.; Solomon, P.S.; Vinck, A.; Kindt, F.; Woesten, H.A.; de Vries, R.P. Spatial and developmental differentiation of mannitol dehydrogenase and mannitol-1-phosphate dehydrogenase in Aspergillus niger (2010), Eukaryot. Cell, 9, 1398-1402.
Organisms: Aspergillus niger
Protein: gene mpdA
Natural substrates and products: D-mannitol 1-phosphate + NAD+ <=> D-fructose 6-phosphate + NADH + H+
Cofactors: NAD+; NADH
Specific activity: 2.8 µmol/min/mg (premature conidiospores, pH not specified in the publication, temperature not specified in the publication); 18.6 µmol/min/mg (mature conidiospores, pH not specified in the publication, temperature not specified in the publication); 68.3 µmol/min/mg (non-sporulating mycelium, pH not specified in the publication, temperature not specified in the publication); 453.9 µmol/min/mg (sporulating mycelium, pH not specified in the publication, temperature not specified in the publication)
Function: metabolism (the enzyme is involved in the mannitol cycle in the fungus)
Source tissue: hypha; poor expression of MpdA in conidiospores, expression anaylsis
Cloning: gene mpdA
Names used: mannitol-1-phosphate dehydrogenase; MpdA

Sand, M.; Mingote, A.I.; Santos, H.; Mueller, V.; Averhoff, B. Mannitol, a compatible solute synthesized by Acinetobacter baylyi in a two-step pathway including a salt-induced and salt-dependent mannitol-1-phosphate dehydrogenase (2013), Environ. Microbiol., 15, 2187-2197.
Organisms: Acinetobacter baylyi
Natural substrates and products: D-fructose 6-phosphate + NADH + H+ <=> D-mannitol 1-phosphate + NAD+; D-fructose 6-phosphate + NADPH + H+ <=> D-mannitol 1-phosphate + NADP+
Substrates and products: D-fructose 6-phosphate + NADH + H+ <=> D-mannitol 1-phosphate + NAD+; D-fructose 6-phosphate + NADPH + H+ <=> D-mannitol 1-phosphate + NADP+
Cofactors: the enzyme prefers NADPH over NADH; NAD+; NADH maximal specific activity with NADH is 15fold lower compared to NADPH; NADPH preferred cofactor
Metals and ions: NaCl the enzyme is strictly salt-dependent and salt-induced, overview
Function: malfunction deletion of gene mtlD results in a complete loss of salt-dependent mannitol biosynthesis; metabolism mannitol-1-phosphate dehydrogenase mediates the first step of two-step pathway for osmo-induced synthesis of mannitol, regulated by salinity on the transcriptional as well as on the activity level, overview
Expression: the enzyme is salt-dependent and salt-induced, overview (up-regulated)
Subunits: x * 81300, about, sequence calculation
Molecular weight: 81300 x * 81300, about, sequence calculation
Temperature optimum: 30
Cloning: gene mtlD or ACIAD1672, DNA and amino acid sequence determination and analysis, real-time-PCR expression analysis, expression of His-tagged enzyme
Purification: recombinant His-tagged MtlD by nickel affinity chromatography
Names used: mannitol-1-phosphate dehydrogenase; MtlD
KM (mM): 13.6 D-fructose 6-phosphate pH 7.0, 30°C
Organism: gene mtlD or ACIAD1672
Specific activity (µmol/min/mg): 130 D-fructose 6-phosphate reduction with NADPH, pH 7.0, 30°C
Temperature Range [°C]: 10 40 70% of maximal activity at 15°C or 35°C, and 50% at 10°C or 40°C
pH Optimum: 6.5 7.5
pH Range: 6 9 65% and 50% of maximal activity, respectively

Krahulec, S.; Armao, G.C.; Klimacek, M.; Nidetzky, B. Enzymes of mannitol metabolism in the human pathogenic fungus Aspergillus fumigatus--kinetic properties of mannitol-1-phosphate 5-dehydrogenase and mannitol 2-dehydrogenase, and their physiological implications (2011), FEBS J., 278, 1264-1276.
Organisms: Aspergillus fumigatus
Reaction and mechanism: D-mannitol 1-phosphate + NAD+ = D-fructose 6-phosphate + NADH + H+ (the phosphate moiety in Man-ol1P and Fru6P is essential for substrate recognition and/or catalysis by Aspergillus fumigatus M1PDH. Binding of D-mannitol 1-phosphate and NAD+ is random, whereas D-fructose 6-phosphate binds only after NADH has bound to the enzyme. Hydride transfer is rate-determining for D-mannitol 1-phosphate oxidation by AfM1PDH. The enzyme behaves kinetically as a fructose 6-phosphate reductase)
Natural substrates and products: D-mannitol 1-phosphate + NAD+ <=> D-fructose 6-phosphate + NADH + H+ (AfM1PDH primarily functions as a D-fructose-6-phosphate reductase and is specific for its natural pair of substrates)
Substrates and products: M1PDH does not catalyze the oxidation of D-mannitol, D-sorbitol, D-ribitol, xylitol, D-xylose, L-xylose, D-glucose, D-mannose, L-arabinose, D-arabinose, D-galactose, L-fucose, and D-lyxose. The enzyme is also inactive above a level of 1% activity with D-fructose 6-phosphate for reduction of D-fructose, L-sorbose, D-xylulose, D-fructose 1,6-bisphosphate, D-glucose 6-phosphate, and D-glucose 1-phosphate
Cofactors: NADP+ is a poor cofactor substrate; NAD+; NADH
Inhibitors (-): poor effects by ATP, ADP and AMP; NADH
Ki: 0.002 mM for NADH (pH 10.0, 25°C, recombinant enzyme)
KM: steady-state kinetics and kinetic mechanism, binding of D-mannitol 1-phosphate and NAD+ is random, whereas D-fructose 6-phosphate binds only after NADH has bound to the enzyme. Hydride transfer is rate-determining for D-mannitol 1-phosphate oxidation by AfM1PDH. AfM1PDH behaves kinetically as a fructose 6-phosphate reductase, overview; 0.014 mM for NADH (pH 10.0, 25°C, recombinant enzyme); 0.13 mM for D-mannitol 1-phosphate (pH 7.1, 25°C, recombinant enzyme); 0.8 mM for NAD+ (pH 7.1, 25°C, recombinant enzyme); 3.2 mM for D-fructose 6-phosphate (pH 10.0, 25°C, recombinant enzyme)
kcat: 10.6 s-1 for D-mannitol 1-phosphate (pH 7.1, 25°C, recombinant enzyme); 132 s-1 for D-fructose 6-phosphate (pH 10.0, 25°C, recombinant enzyme)
kcat/KM: 41 mM-1 s-1 for D-fructose 6-phosphate (pH 10.0, 25°C, recombinant enzyme); 80 mM-1 s-1 for D-mannitol 1-phosphate (pH 7.1, 25°C, recombinant enzyme)
Function: ATP, ADP and AMP do not affect the activity of AfM1PDH, suggesting the absence of flux control by cellular energy charge at the level of D-fructose 6-phosphate reduction; physiological function (formation of mannitol is an essential component of the temperature stress response of Aspergillus fumigatus. Enhanced biosynthesis of d-mannitol via AfM1PDH-catalyzed conversion of fructose 6-phosphate might contribute extra robustness to Aspergillus fumigatus under high temperature conditions)
Expression: up-regulated (M1PDH becomes strongly upregulated during heat shock)
pH optimum: 7.1 (assay at, reduction reaction); 10 (assay at, oxidation reaction)
Temperature optimum: 25 °C (assay at)
Thermal stability: 40-50 °C (half-life is 20 h at 40°C, the enzyme displays remarkable stability at 40°C and even at 50°C)
Cloning: recombinant expression in Escherichia coli
Application: pharmacology (inhibition of AfM1PDH might be a useful target for therapy of Aspergillus fumigatus infections)
Names used: M1PDH; NADH-dependent mannitol-1-phosphate 5-dehydrogenase

Rambhatla, P.; Kumar, S.; Floyd, J.T.; Varela, M.F. Molecular cloning and characterization of mannitol-1-phosphate dehydrogenase from Vibrio cholerae (2011), J. Microbiol. Biotechnol., 21, 914-920.
Organisms: Vibrio cholerae serotype O1
Protein: gene mtlD
Natural substrates and products: D-mannitol 1-phosphate + NAD+ <=> D-fructose 6-phosphate + NADH + H+
Cofactors: NAD+ (the NAD+-binding consensus sequence GxGxxGxGxxG is localized within the highly conserved N-terminal portion of MtlD corresponding to the amino acid residues 9-19); NADH
Metals and ions: 5 and 10 mM concentrations of MgSO4, MnSO4, FeCl3, ZnCl2, CoCl2, and LiCl have no effect on the enzyme activity
Specific activity: 3.32 µmol/min/mg (recombinant enzyme, crude extract, pH 7.5, 30°C, fructose 6-phosphate reduction)
Function: evolution (the enzyme belongs to the medium chain dehydrogenases)
Source tissue: gene mtlD is constitutively expressed even when no mannitol wis present in the growth medium
pH optimum: 7.5 (assay at, reduction reaction)
Temperature optimum: 30 °C (assay at)
Cloning: gene mtld1, encoded in the mannitol operon, sequence comparison, real-time PCR expression analysis, expression as His6-tagged protein in Escherichia coli strain SG13009
Purification: recombinant His6-tagged enzyme from Escherichia coli strain SG13009 by nickel affinity chromatography
Names used: mannitol-1-phosphate dehydrogenase

Rousvoal, S.; Groisillier, A.; Dittami, S.; Michel, G.; Boyen, C.; Tonon, T. Mannitol-1-phosphate dehydrogenase activity in Ectocarpus siliculosus, a key role for mannitol synthesis in brown algae (2011), Planta, 233, 261-273.
Organisms: Ectocarpus siliculosus, Ectocarpus siliculosus Ec32 / CCAP 1310/4
Protein: MPDH1 (D7FMJ8), MPDH3 (D7G793), MPDH2 (D8LI09) (MPDH1 (D7FMJ8): predicted; gene EsM1PDH2; MPDH3 (D7G793): partial, predicted; gene EsM1PDH3; MPDH2 (D8LI09): predicted; gene EsM1PHD1) [Ectocarpus siliculosus, Ectocarpus siliculosus Ec32 / CCAP 1310/4]
Natural substrates and products: D-mannitol 1-phosphate + NAD+ <=> D-fructose 6-phosphate + NADH + H+ (the enzyme shows higher activity in the reduction reaction) [Ectocarpus siliculosus, Ectocarpus siliculosus Ec32 / CCAP 1310/4]
Substrates and products: D-mannitol 1-phosphate + NAD+ <=> D-fructose 6-phosphate + NADH + H+ [Ectocarpus siliculosus, Ectocarpus siliculosus Ec32 / CCAP 1310/4]
Cofactors: NAD+ [Ectocarpus siliculosus]; NADH [Ectocarpus siliculosus]
Metals and ions: NaCl (activates) [Ectocarpus siliculosus]
Inhibitors (-): 4-hydroxymercuribenzoate (strong inhibition; strong inhibition; strong inhibition) [Ectocarpus siliculosus]
Specific activity: 0.002 µmol/min/mg (algal extract, pH 6.3, 30°C, in presence of NaCl) [Ectocarpus siliculosus]
Function: metabolism (the enzyme catalyzes the first step of the synthesis of mannitol, i.e. reduction of the photo-assimilate fructose-6-phosphate, mannitol cycle, overview) [Ectocarpus siliculosus]
Subunits: x * 47000, isozyme EsM1PHD3 [Ectocarpus siliculosus]; x * 58000, isozyme EsM1PHD1 [Ectocarpus siliculosus]; x * 60000, isozyme EsM1PHD2 [Ectocarpus siliculosus]
Molecular weight: 47000 Da (x * 47000, isozyme EsM1PHD3) [Ectocarpus siliculosus]; 58000 Da (x * 58000, isozyme EsM1PHD1) [Ectocarpus siliculosus]; 60000 Da (x * 60000, isozyme EsM1PHD2) [Ectocarpus siliculosus]
pH optimum: 6.3 (reduction reaction) [Ectocarpus siliculosus]; 9 (oxidation reaction) [Ectocarpus siliculosus]
Temperature optimum: 30 °C (assay at) [Ectocarpus siliculosus]
pI: 5.19 (isozyme EsM1PHD3) [Ectocarpus siliculosus]; 5.93 (isozyme EsM1PHD1) [Ectocarpus siliculosus]; 6.94 (isozyme EsM1PHD2) [Ectocarpus siliculosus]
Cloning: gene EsM1PDH2 is located at Esi0020_0181, DNA and amino acid sequence determination and analysis, sequence comparison, real-time-PCR expression analysis, expression in Escherichia coli strain BL21(DE3) [Ectocarpus siliculosus]; gene EsM1PDH3 is located at Esi0080_0017, DNA and amino acid sequence determination and analysis, sequence comparison, real-time-PCR expression analysis, expression in Escherichia coli strain BL21(DE3) [Ectocarpus siliculosus]; gene EsM1PHD1 is located at Esi0017_0062, DNA and amino acid sequence determination and analysis, sequence comparison, real-time-PCR expression analysis, expression in Escherichia coli strain BL21(DE3) [Ectocarpus siliculosus]
Names used: M1PDH [Ectocarpus siliculosus]; M1PDH1 [Ectocarpus siliculosus]; M1PDH2 [Ectocarpus siliculosus]; M1PDH3 [Ectocarpus siliculosus]; mannitol-1-phosphate dehydrogenase [Ectocarpus siliculosus]

Sand, M.; Rodrigues, M.; Gonzalez, J.M.; de Crecy-Lagard, V.; Santos, H.; Mueller, V.; Averhoff, B. Mannitol-1-phosphate dehydrogenases/phosphatases: a family of novel bifunctional enzymes for bacterial adaptation to osmotic stress (2015), Environ. Microbiol., 17, 711-719.
Organisms: Acinetobacter baylyi, Acinetobacter baylyi ATCC 33305
Protein: ACIAD1672 (Q6FBP5) [Acinetobacter baylyi, Acinetobacter baylyi ATCC 33305]
Natural substrates and products: D-mannitol 1-phosphate + NADP+ <=> D-fructose 6-phosphate + NADPH + H+ [Acinetobacter baylyi, Acinetobacter baylyi ATCC 33305]; MtlD is a bifunctional enzyme of mannitol biosynthesis that combines mannitol-1-phosphate dehydrogenase and phosphatase activities in a single polypeptide chain [Acinetobacter baylyi, Acinetobacter baylyi ATCC 33305]
Cofactors: NADP+ [Acinetobacter baylyi]; NADPH [Acinetobacter baylyi]
Function: evolution (the C-terminus of MtlD from Acinetobacter baylyi is similar to dehydrogenase domains found in other dehydrogenases with a glycine-rich conserved domain (Rossmann-fold) starting at position 247 for cosubstrate binding (GIHGFGAIGGG). The N-terminal domain of MtlD is similar to members of the HAD (haloacid dehalogenase) superfamily) [Acinetobacter baylyi]; metabolism (mannitol-1-phosphate dehydrogenase MtlD is essential for mannitol biosynthesis and catalyses the first step in mannitol biosynthesis, the reduction of fructose-6-phosphate to the intermediate mannitol-1-phosphate) [Acinetobacter baylyi]; physiological function (the nutritionally versatile soil bacterium Acinetobacter baylyi ADP1 copes with salt stress by the accumulation of compatible solutes. The bacterium synthesizes the sugar alcohol mannitol de novo in response to osmotic stress. THe enzyme is essential for mannitol 1-phosphate biosynthesis, and it also possesses a unique sequence among known mannitol-1-phosphate dehydrogenases with a haloacid dehalogenase (HAD)-like phosphatase domain at the N-terminus. This domain has phosphatase activity) [Acinetobacter baylyi]
Cloning: gene mtlD, DNA and amino acid sequence determination and analysis, sequence comparisons and phylogenetic analysis [Acinetobacter baylyi]
Names used: mannitol-1-phosphate dehydrogenase [Acinetobacter baylyi]; Mtl-1-P dehydrogenase [Acinetobacter baylyi]; MtlD [Acinetobacter baylyi]

Bonin, P.; Groisillier, A.; Raimbault, A.; Guibert, A.; Boyen, C.; Tonon, T. Molecular and biochemical characterization of mannitol-1-phosphate dehydrogenase from the model brown alga Ectocarpus sp. (2015), Phytochemistry, 117, 509-520.
Organisms: Ectocarpus siliculosus
Protein: MPDH1 (D7FMJ8), MPDH3 (D7G793), MPDH2 (D8LI09) (MPDH1 (D7FMJ8): MPDH1; MPDH3 (D7G793): MPDH3; MPDH2 (D8LI09): MPDH2)
Natural substrates and products: D-mannitol 1-phosphate + NAD+ <=> D-fructose 6-phosphate + NADH + H+; mannitol is present in large amounts in brown algae, where its synthesis involved two steps: a mannitol-1-phosphate dehydrogenase (M1PDH) catalyzes a reversible reaction between fructose-6-phosphate (F6P) and mannitol-1-phosphate (M1P) (EC 1.1.1.17), and a mannitol-1-phosphatase hydrolyzes M1P to mannitol (EC 3.1.3.22)
Substrates and products: EsM1PDH1cat isozyme is specific for D-fructose 6-phosphate and D-mannitol 1-phosphate
Cofactors: isozyme EsM1PDH1 highly prefers NADH/NAD+ to NADP+/NADPH; NAD+; NADH
Metals and ions: NaCl (activates)
Inhibitors (-): no inhibition by EDTA; no inhibition by EDTA; no inhibition by EDTA
KM: Michaelis-Menten kinetics; 0.02 mM for NAD+ (recombinant enzyme, pH 9.0, 30°C); 0.19 mM for D-fructose 6-phosphate (recombinant enzyme, pH 7.0, 30°C); 0.38 mM for D-mannitol 1-phosphate (recombinant enzyme, pH 9.0, 30°C); 16 mM for NADH (recombinant enzyme, pH 7.0, 30°C)
kcat/KM: 29 mM-1 s-1 for D-mannitol 1-phosphate (recombinant enzyme, pH 9.0, 30°C); 170 mM-1 s-1 for D-fructose 6-phosphate (recombinant enzyme, pH 7.0, 30°C)
Specific activity: 0.014 µmol/min/mg (recombinant enzyme, D-mannitol 1-phosphate oxidation, pH 9.0, 30°C); 0.016 µmol/min/mg (purified recombinant enzyme, D-mannitol 1-phosphate oxidation, pH 9.0, 30°C); 0.026 µmol/min/mg (recombinant enzyme, D-fructose 6-phosphate reduction, pH 7.0, 30°C); 0.046 µmol/min/mg (purified recombinant enzyme, D-fructose 6-phosphate reduction, pH 7.0, 30°C)
Function: evolution (sequence analysis suggests that algal and apicomplexa M1PDHs represent a distinct type of mannitol-1-phosphate dehydrogenase in the PSLDR family)
Subunits: x * 42000, recombinant His-tagged EsM1PDH1 isozyme, SDS-PAGE; structure-based sequence comparisons, overview
Molecular weight: 42000 Da
pH optimum: 7 (D-fructose 6-phosphate reduction); 9 (D-mannitol 1-phosphate oxidation)
Temperature optimum: 30 °C
Temperature range: 5-50 °C (35% of maximum activity at 5-10°C, less than 5% at 50°C)
Cloning: gene MPDH1, DNA and amino acid sequence determination and analysis, sequence comparisons and phylogenetic tree, expression analysis; gene MPDH1, DNA and amino acid sequence determination and analysis, sequence comparisons and phylogenetic tree, expression analysis, recombinant expression of His-tagged EsM1PDH1 in Escherichia coli; gene MPDH2, DNA and amino acid sequence determination and analysis, sequence comparisons and phylogenetic tree, expression analysis
Purification: recombinant His-tagged EsM1PDH1 from Escherichia coli by nickel affinity chromatography and gel filtration
Names used: EsM1PDH1; EsM1PDH2; EsM1PDH3; M1PDH; mannitol-1-phosphate dehydrogenase; MPDH1; MPDH2; MPDH3

Bhauso, T.D.; Radhakrishnan, T.; Kumar, A.; Mishra, G.P.; Dobaria, J.R.; Patel, K.; Rajam, M.V. Overexpression of bacterial mtlD gene in peanut improves drought tolerance through accumulation of mannitol (2014), ScientificWorldJournal, 2014, 125967.
Organisms: Escherichia coli
Protein: mtlD (P09424)
Variants: mannitol accumulation in mtlD transgenics is expected to confer a range of biotic and abiotic-stress tolerance, phenotypes, overview
Cloning: gene mtlD, recombinant expression of the enzyme under control of constitutive promoter CaMV35S in Arachis hypogaea cv. GG 20 via transfection and introduction with Agrobacterium tumefaciens strain LBA 4404, genetic transformation and regeneration of peanut from deembryonated cotyledons. All transgenic plants show accumulation of mannitol. Under water-deficit stress, different transgenic lines have significantly different levels of mannitol suggesting multiple mechanisms controlling the activity of the enzyme encoded by the transgene and the level of gene expression
Names used: mannitol-1-phosphate dehydrogenase; MtlD

Goudarzi, A.; Jafari, M.; Safaie, N.; Mohammad Jafari, S. Transgenic sugar beet expressing a bacterial mannitol-1-phosphate dehydrogenase (mtlD) gene shows enhanced resistance to fungal pathogens (2016), Sugar Tech., 18, 192-203.
Organisms: Escherichia coli
Protein: mtlD (P09424)
Cloning: gene mtlD, recombinant expression in Beta vulgaris under control of a stress-inducible rd29A promoter, the transgenic plants are more resistant against stress caused by infections of fungi, e.g. Alternaria alternata, Botrytis cinerea, and Cercospora beticola. Expression profiling by semi-quantitative reverse transcription -PCR analysis shows different levels of cold-inducible expression of mtlD in independent T1 transformants in leafs and whole plants. AAccumulation of mannitol in T1 transgenic lines. Phenotypes, overview
Names used: mannitol-1-phosphate dehydrogenase; MtlD

Zeidler, S.; Hubloher, J.; Koenig, P.; Ngu, N.; Scholz, A.; Averhoff, B.; Mueller, V. Salt induction and activation of MtlD, the key enzyme in the synthesis of the compatible solute mannitol in Acinetobacter baumannii (2018), MicrobiologyOpen, 7, e00614 .
Organisms: Acinetobacter baumannii, Acinetobacter baumannii ATCC 19606
Protein: HMPREF0010_00722 (D0C7J2) [Acinetobacter baumannii, Acinetobacter baumannii ATCC 19606]
Substrates and products: D-fructose 6-phosphate + NADH + H+ -> D-mannitol 1-phosphate + NAD+ [Acinetobacter baumannii, Acinetobacter baumannii ATCC 19606]; D-fructose 6-phosphate + NADPH + H+ -> D-mannitol 1-phosphate + NADP+ [Acinetobacter baumannii, Acinetobacter baumannii ATCC 19606]
Cofactors: NADH (5fold decrease in activity compared with NADPH) [Acinetobacter baumannii]; NADPH (NADPH is preferred over NADH) [Acinetobacter baumannii]
Metals and ions: NaCl (activity is strictly salt dependent, with highest stimulation at 600 mM NaCl) [Acinetobacter baumannii]
Activators (+): Na2SO4 (at 1 M, 35% of maximum activity obtained with NaCl) [Acinetobacter baumannii]; NaNO3 (at 0.6 M, 25% of maximum activity obtained with NaCl) [Acinetobacter baumannii]; sodium gluconate (at 1.5 M, 135% of maximum activity obtained with NaCl) [Acinetobacter baumannii]; sodium glutamate (highest stimulations up to 41 U/mg at 0.8-1.2 M) [Acinetobacter baumannii]
Inhibitors (-): KCl (at 1.5 M, 52% of maximum activity obtained with NaCl) [Acinetobacter baumannii]; NaCl (activity is strictly salt dependent, with highest stimulation at 600 mM NaCl and 24% of maximum activity at 1.5 M) [Acinetobacter baumannii]
KM: 55 mM for D-fructose 6-phosphate (pH 7.0, 37°C) [Acinetobacter baumannii]
Specific activity: 20 µmol/min/mg (presence of 600 mM NaCl, pH 7, 37°C) [Acinetobacter baumannii]
Function: physiological function (after deletion of the mtlD gene, cells no longer accumulate mannitol and growth is completely impaired at high salt concentrations) [Acinetobacter baumannii]
Expression: down-regulated (the presence of glycine betaine or choline repress promoter activation) [Acinetobacter baumannii]; up-regulated (expression of MtlD is strongly dependent on high osmolarity, not discriminating between different salts or sugars) [Acinetobacter baumannii]
Subunits: monomer (1 * 82000, SDS-PAGE recombinant His-tagged protein) [Acinetobacter baumannii]
Molecular weight: 87000 Da (gel filtration) [Acinetobacter baumannii]
pH optimum: 7 [Acinetobacter baumannii]
pH range: 5 (12% of maximum activity) [Acinetobacter baumannii]; 10 (12% of maximum activity) [Acinetobacter baumannii]
Temperature optimum: 37 °C [Acinetobacter baumannii]
Temperature range: 20 °C (40% of the activity at 37°C) [Acinetobacter baumannii]; 45 °C (40% of the activity at 37°C) [Acinetobacter baumannii]
Cloning: expression in Escherichia coli [Acinetobacter baumannii]
Names used: HAD hydrolase, family IA, variant 3 [Acinetobacter baumannii]; HMPREF0010_00722 [Acinetobacter baumannii]; MtlD [Acinetobacter baumannii]

BRENDA reference 760419
Organisms: Bacillus methanolicus, Bacillus methanolicus MGA3
Protein: mtlD (I3E3X0) [Bacillus methanolicus, Bacillus methanolicus MGA3]
Function: physiological function (when the mannitol-1-phosphate 5-dehydrogenase gene MtlD is targeted by CRISPRi, mtlD RNA levels, and MtlD specific activities in crude extracts are decreased to about 50 %, which results in reduced biomass formation from mannitol) [Bacillus methanolicus]
Application: analysis (application of CRISPRi-dCas9 technique for gene repression) [Bacillus methanolicus]
Names used: BMMGA3_01075 [Bacillus methanolicus]; MtlD [Bacillus methanolicus]

Lim, J.Y.; Jang, S.H.; Park, H.M. Mannitol-1-phosphate dehydrogenase, MpdA, is required for mannitol production in vegetative cells and involved in hyphal branching, heat resistance of conidia and sexual development in Aspergillus nidulans (2021), Curr. Genet., 67, 613-630 .
Organisms: Aspergillus nidulans, Aspergillus nidulans ATCC 38163
Protein: mpdA (Q5B0F5) [Aspergillus nidulans, Aspergillus nidulans ATCC 38163]
Function: physiological function (MpdA deletion leads to ascosporogenesis failure and results in small cleistothecia with no functional ascospores. MpdA modulates the expression of key development- and meiosis-regulatory genes during sexual development. The MpdA deletion increases hyphal branching and decreases conidial heat resistance. Mannitol production in conidia shows no difference, whereas it is decreased in mycelia and sexual cultures) [Aspergillus nidulans]
Names used: MpdA [Aspergillus nidulans]

Lopez, M.G.; Irla, M.; Brito, L.F.; Wendisch, V.F. Characterization of D-arabitol as newly discovered carbon source of Bacillus methanolicus (2019), Front. Microbiol., 10, 1725 .
Organisms: Bacillus methanolicus, Bacillus methanolicus ATCC 53907, Bacillus methanolicus MGA3, Corynebacterium glutamicum
Protein: mtlD (I3E3X0) [Bacillus methanolicus, Bacillus methanolicus ATCC 53907, Bacillus methanolicus MGA3]; A0A0U4Y4V3 [Corynebacterium glutamicum]
Natural substrates and products: D-arabitol 1-phosphate + NAD+ <=> D-xylulose 5-phosphate + NADH + H+ [Bacillus methanolicus, Bacillus methanolicus ATCC 53907, Bacillus methanolicus MGA3]; D-mannitol 1-phosphate + NAD+ <=> D-fructose 6-phosphate + NADH + H+ [Bacillus methanolicus, Corynebacterium glutamicum, Bacillus methanolicus ATCC 53907, Bacillus methanolicus MGA3]
Substrates and products: D-arabitol 1-phosphate + NAD+ <=> D-xylulose 5-phosphate + NADH + H+ [Corynebacterium glutamicum]
Cofactors: NAD+ [Bacillus methanolicus, Corynebacterium glutamicum]; NADH [Bacillus methanolicus, Corynebacterium glutamicum]
Specific activity: 0.02 µmol/min/mg (arabitol phosphate dehydrogenase activity in mannitol grown cells of strains MG3, pH 7.2, 30°C) [Bacillus methanolicus]; 0.05 µmol/min/mg (arabitol phosphate dehydrogenase activity in arabitol grown cells of strains MG3, pH 7.2, 30°C) [Bacillus methanolicus]
Function: malfunction (the Corynebacterium glutamicum arabitol-negative DELTAmtlD deletion mutant can be complemented by heterologous expression of Bacillus methanolicus strain MGA3 operon atlABCD or gene atlD) [Corynebacterium glutamicum]; metabolism (the enzyme is involved in the arabitol catabolism and the pentose phosphate pathway, model of the pathways for arabitol catabolism in bacteria, overview) [Bacillus methanolicus]; physiological function (Corynebacterium glutamicum is a natural D-arabitol utilizer that requires arabitol-utilizing mannitol-1-phosphate 5-dehydrogenase MtlD for arabitol catabolism) [Corynebacterium glutamicum]
Expression: down-regulated (in Bacillus methanolicus, RNA levels for atlD are higher while lower for mtlD during growth with both carbon sources as compared to growth with mannitol alone) [Bacillus methanolicus]; down-regulated (in Corynebacterium glutamicum, arabitol induces expression of genes rbtT, mtlD, sixA, xylB and atlR, and glucose represses expression of mtlD) [Corynebacterium glutamicum]; differential gene expression analysis of Bacillus methanolicus strain MGA3 cells grown on arabitol as compared to mannitol via transcriptome sequencing (RNA-seq), quantitative RT-PCR expression analysis, the enzyme can be induced by arabitol [Bacillus methanolicus]
Source tissue: growth of Bacillus methanolicus strain MGA3 on arabitol as single carbon source and as co-substrate to mannitol. Although arabitol supports growth of strain MGA3 as a sole source of carbon and energy, the strain grows at a lower growth rate than with its preferred sugar alcohol substrate mannitol. Mannitol is utilized faster than arabitol and co-consumption of both sugar alcohols is observed, overview [Bacillus methanolicus]
Variants: functional complementation of arabitol dehydrogenase activity of gene MtlD in Corynebacterium glutamicum DELTAmtlD deletion mutant by gene atlD of Bacillus methanolicus strain MG3 [Corynebacterium glutamicum]
pH optimum: 7.2 (assay at) [Bacillus methanolicus]
Temperature optimum: 30 °C (assay at) [Bacillus methanolicus]
Cloning: gene mtlD, transcriptional organization of the gene cluster, quantitative RT-PCR enzyme expression analysis [Bacillus methanolicus]
Names used: BMMGA3_RS01080 (locus name) [Bacillus methanolicus]; cf. EC 1.1.1.301 [Bacillus methanolicus]; MtlD [Bacillus methanolicus, Corynebacterium glutamicum]

Nguyen, T.; Kim, T.; Ta, H.; Yeo, W.; Choi, J.; Mizar, P.; Lee, S.; Bae, T.; Chaurasia, A.; Kim, K. Targeting mannitol metabolism as an alternative antimicrobial strategy based on the structure-function study of mannitol-1-phosphate dehydrogenase in Staphylococcus aureus (2019), mBio, 10, e02660 .
Organisms: Staphylococcus aureus, Staphylococcus aureus USA300
Protein: mtlD (A8YYC5) [Staphylococcus aureus, Staphylococcus aureus USA300]
Substrates and products: D-mannitol 1-phosphate + NAD+ -> D-fructose 6-phosphate + NADH + H+ [Staphylococcus aureus, Staphylococcus aureus USA300]
Inhibitors (-): dihydrocelastrol (competitive inhibitor, presence of dihydrocelastrol effectively reduces bacterial cell viability during host infection) [Staphylococcus aureus]
Ki: 0.004 mM for dihydrocelastrol (pH 7.5, temperature not specified in the publication) [Staphylococcus aureus]
KM: 0.0886 mM for D-mannitol 1-phosphate (pH 7.5, temperature not specified in the publication) [Staphylococcus aureus]
Function: physiological function (M1PDH is essential to endure pH, high salt concentration, and oxidative stress and is required for preventing osmotic burst by regulating pressure potential imposed by mannitol. In a mouse infection model, M1PDH is essential for bacterial survival during infection) [Staphylococcus aureus]
Variants: R283S (slight decrease in activity) [Staphylococcus aureus]; R287S (strong decrease in activity) [Staphylococcus aureus]; R294F (loss of activity) [Staphylococcus aureus]
Crystal structure: structure at 1.7 A resolution and molecular docking of inhibition dihydrocelastrol [Staphylococcus aureus]
Names used: M1PDH [Staphylococcus aureus]; MtlD [Staphylococcus aureus]